MNXR102875: Phosphate transport in/out via Na+ symporter

Reaction: 3 Na(+) (MNXM27) [side 1] + 2 phosphate (MNXM9) [side 1] = 3 Na(+) (MNXM27) [side 2] + 2 phosphate (MNXM9) [side 2]
Mass and charge balanced. Transport between compartments.

The same reaction in each source database:
- BiGG PIt8 (Phosphate transport in/out via Na+ symporter): 1.5 Sodium [cytosol] + Phosphate [cytosol] = 1.5 Sodium [extracellular] + Phosphate [extracellular]
